Organism: Pseudomonas aeruginosa PAO1
Location: Cytoplasmic
General function: oxidation-reduction process, sphingosine catabolic process, sphingosine catabolic process
Specific function: L-gulonolactone oxidase activity, oxidoreductase activity, oxidoreductase activity, acting on the CH-OH group of donors, oxygen as acceptor, D-arabinono-1,4-lactone oxidase activity, UDP-N-acetylmuramate dehydrogenase activity, catalytic activity, oxidoreductase activity, acting on CH-OH group of donors, flavin adenine dinucleotide binding

## Gene Ontology
Component: membrane
Function: L-gulonolactone oxidase activity; oxidoreductase activity; oxidoreductase activity, acting on the CH-OH group of donors, oxygen as acceptor; D-arabinono-1,4-lactone oxidase activity; UDP-N-acetylmuramate dehydrogenase activity; catalytic activity; oxidoreductase activity, acting on CH-OH group of donors; flavin adenine dinucleotide binding
Process: oxidation-reduction process; sphingosine catabolic process; sphingosine catabolic process

Protein: SphC (sphC, PA5327)